Phenylpropanoid biosynthesis in Vitis vinifera (Grape)

Class: Aromatic compound metabolism

Member: Caffeoyl-CoA O-methyltransferase, UniProt Q43237, EC 2.1.1.104
  (E)-caffeoyl-CoA + S-adenosyl-L-methionine = (E)-feruloyl-CoA + S-adenosyl-L-homocysteine + H(+) [RHEA:16925]
  Cofactors: a divalent metal cation
  Function: Methylates caffeoyl-CoA to feruloyl-CoA and 5-hydroxyferuloyl-CoA to sinapoyl-CoA. Plays a role in the synthesis of feruloylated polysaccharides. Involved in the reinforcement of the plant cell wall. Also involved in the responding to wounding or pathogen challenge by the increased formation of cell wall-bound ferulic acid polymers.
